Complex: Kv4.2-DPPX-KChIP channel complex
Organism: Rattus norvegicus
Source: CORUM 5.0

Subunits:
- Dpp6
- Kcnd2
- Kcnip1